MNXR165384: reaction in the MetaNetX namespace

Reaction: 6-sulfo-D-quinovose (MNXM1372426) [side 1] = 6-sulfo-D-quinovose (MNXM1372426) [side 2]
Mass and charge balanced. Transport between compartments.

The same reaction in each source database:
- MetaCyc TRANS-RXN0-580: 6-sulfo-D-quinovose [outside] => 6-sulfo-D-quinovose [inside]
